Organism: Homo sapiens
Source: miRTarBase
Content: experimentally tested microRNA to target interactions; genes are those of the organism named

Weak evidence from HITS-CLIP, PMID 19536157 (4):
- SDAD1 (SDA1 domain containing 1)
- SETD7 (SET domain containing 7, histone lysine methyltransferase)
- RYBP (RING1 and YY1 binding protein)
- ZBTB37 (zinc finger and BTB domain containing 37)

Weak evidence from HITS-CLIP, PMID 23313552 (5):
ITGB8 MKI67 SLC43A3 AQP3 PCGF5

Weak evidence from HITS-CLIP, PMID 23706177 (1):
- MTHFD1 (methylenetetrahydrofolate dehydrogenase, cyclohydrolase and formyltetrahydrofolate synthetase 1)

Weak evidence from HITS-CLIP, PMID 23824327 (7):
CTCFL EBNA1BP2 KDM5A LYRM2 PRKG2 CLDN16 PLEKHG7

Weak evidence from HITS-CLIP, PMID 24906430 (1):
SMIM15

Weak evidence from HITS-CLIP, PMID 27418678 (3):
- MYO18A (myosin XVIIIA)
- AKAP11 (A-kinase anchoring protein 11)
- ZNF395 (zinc finger protein 395)

Weak evidence from PAR-CLIP, PMID 20371350 (31):
- BBS10 (Bardet-Biedl syndrome 10)
- CCDC80 (coiled-coil domain containing 80)
- HSP90AA1 (heat shock protein 90 alpha family class A member 1)
- COMMD3-BMI1 (COMMD3-BMI1 readthrough)
- SLC67A2 (solute carrier family 67 member 2)
- TNIP2 (TNFAIP3 interacting protein 2)
- THRAP3 (thyroid hormone receptor associated protein 3)
- GRPEL2 (GrpE like 2, mitochondrial)
- TBC1D13 (TBC1 domain family member 13)
- CLDN12 (claudin 12)
- ZBTB43 (zinc finger and BTB domain containing 43)
- KHSRP (KH-type splicing regulatory protein)
- PRRC1 (proline rich coiled-coil 1)
- MPZL1 (myelin protein zero like 1)
- RCC2 (regulator of chromosome condensation 2)
- KIAA1586 (KIAA1586)
- ZWINT (ZW10 interacting kinetochore protein)
- FOXK1 (forkhead box K1)
- MSANTD4 (Myb/SANT DNA binding domain containing 4 with coiled-coils)
- KIF3A (kinesin family member 3A)
- BACH1 (BTB domain and CNC homolog 1)
- RAB8B (RAB8B, member RAS oncogene family)
- YAP1 (Yes1 associated transcriptional regulator)
- MAP2K1 (mitogen-activated protein kinase kinase 1)
- ZNF724 (zinc finger protein 724)
- NHS (NHS actin remodeling regulator)
- BMI1 (BMI1 proto-oncogene, polycomb ring finger)
- CBX3 (chromobox 3)
- VDAC2 (voltage dependent anion channel 2)
- PLAGL2 (PLAG1 like zinc finger 2)
- LEPROT (leptin receptor overlapping transcript)

Weak evidence from PAR-CLIP, PMID 21572407 (51):
MAP2K4, GIMAP4, CRNKL1, SLC5A3, GPC4, PEX7, XKR9, GPR27, HPRT1, KLF7, ABHD5, UBE2H, ACSM2B, KLRC3, SYNCRIP, SPCS3, SIK1, RPL7L1, LIPA, UBE2D2, DR1, ATP5MC3, HOXA13, FAM53C, PTBP1,
ANGPTL3, SIX4, RGPD4, CHEK2, SH3BGRL, PRELID1, KATNAL1, KLHL28, METTL8, WBP4, ESYT1, PTP4A1, FAM135A, FOXN2, XIAP, H2BC5, KPNA1, SPC25, G3BP1, ENPP5, PARP15, MKLN1, PCMTD1, SLC35D4, PDE12,
HMGN2

Weak evidence from PAR-CLIP, PMID 22012620 (16):
- ARL13B (ARF like GTPase 13B)
- CCNB1 (cyclin B1)
- CSE1L (chromosome segregation 1 like)
- EFNA5 (ephrin A5)
- ETNK1 (ethanolamine kinase 1)
- FRY (FRY microtubule binding protein)
- GDE1 (glycerophosphodiester phosphodiesterase 1)
- HMBOX1 (homeobox containing 1)
- IKZF5 (IKAROS family zinc finger 5)
- PAFAH1B2 (platelet activating factor acetylhydrolase 1b catalytic subunit 2)
- PANX1 (pannexin 1)
- RAB32 (RAB32, member RAS oncogene family)
- RBM4B (RNA binding motif protein 4B)
- SHISA9 (shisa family member 9)
- SLC9A4 (solute carrier family 9 member A4)
- TMEM41B (transmembrane protein 41B)

Weak evidence from PAR-CLIP, PMID 22100165 (17):
FEM1C, GTF2H5, MCC, MRPS5, NECTIN3, NEK7, PLET1, PRPS1L1, PTCHD1, SAMD8, SEM1, TM6SF1, VLDLR, ZDHHC21, ZNF207, ZNF562, ZNRF2

Weak evidence from PAR-CLIP, PMID 22291592 (1):
ZBTB20

Weak evidence from PAR-CLIP, PMID 23446348 (16):
ACTN4, ANP32B, BRIX1, CYP20A1, DDIT4, GRM5, LRRC55, MTHFD2, NPM3, POLR1B, RSBN1, TM9SF3, TRA2B, YOD1, ZNF154, ZNF711

Weak evidence from PAR-CLIP, PMID 23592263 (20):
GTPBP2 XRCC6 CEP120 ANKEF1 ZBTB38 SMAD5 MDFIC ERH PHB2 ALG9 YWHAE MTMR6 FAM3C KLHL11 PEG10 IL6ST KIF2C AGO2 IPMK DDB1

Weak evidence from PAR-CLIP, PMID 24398324 (14):
CAPZA1, CDC50B, CDK4, CELSR3, CLIP1, INHBA, PTBP2, SMG1, SPPL2A, SPRYD4, SVOP, TRIM37, UBE2D1, USP53

Weak evidence from PAR-CLIP, PMID 26701625 (6):
PTPN1, PKD1, UHMK1, NACC2, SDE2, PPP1R18

Weak evidence from PAR-CLIP, PMID 27292025 (6):
- CD47 (CD47 molecule)
- CDKL2 (cyclin dependent kinase like 2)
- RBMS2 (RNA binding motif single stranded interacting protein 2)
- RDH11 (retinol dehydrogenase 11)
- TPRA1 (transmembrane protein adipocyte associated 1)
- ZMPSTE24 (zinc metallopeptidase STE24)

microRNA: hsa-miR-548aq-5p
